Receptor: BTN3A1
Organism: Homo sapiens
Protein name: Butyrophilin subfamily 3 member A1

Ligands in cell-cell communication lists:
- CDH9 (Cadherin-9): listed by Cellinker (via LIANA), NicheNet v2
- ST14 (Suppressor of tumorigenicity 14 protein): listed by Cellinker (via LIANA), NicheNet v2
- TGOLN2 (Trans-Golgi network integral membrane protein 2): listed by Cellinker (via LIANA), NicheNet v2
- LRRC4B (Leucine-rich repeat-containing protein 4B): listed by NicheNet v2
- LRRC4C (Leucine-rich repeat-containing protein 4C): listed by NicheNet v2